Exploring the multimodal health‐promoting properties of resveratrol: A comprehensive review
Exploring the multimodal health‐promoting properties of resveratrol: A comprehensive review. Zargham Faisal, et al. Food Sci Nutr. 2024 Apr;12(4):2240-2258. PMC11016399, F2

RESV and inflammatory parameters. Numerous cell signaling pathways are activated by inflammation. RESV directly inhibits the phosphoinositide 3‐kinases (PI3K)/Akt, mitogen‐activated protein kinases (MAPKs) signaling pathways which lead to NF‐κB activation that stimulate the production of several inflammatory markers. It suppresses the activation of NF‐κB directly through the facilitation of the degradation and phosphorylation of IκBα, one of the proteins associated with IκB. A downregulation of Janus kinase (JAK) is one of the effects of RESV on signal transducers and activators of transcription (STAT) protein phosphorylation and activation. The overall STAT signaling pathway could potentially be impacted by resveratrol by suppressing the activation of JAKs or other signaling molecules upstream of STAT proteins.
